MNXR131637: isocitrate dehydrogenase (NADP(+))

Reaction: thio-NADP (MNXM1106942) + isocitrate(3-) (MNXM89661) = 2-oxoglutarate (MNXM1368744) + CO2 (MNXM13) + thio-NADPH (MNXM165178)
Not balanced or not checked.
EC numbers: 1.1.1.42 (isocitrate dehydrogenase (NADP(+)))

The same reaction in each source database:
- SABIO-RK 12966: Isocitrate + thio-NADP+ = H+ + CO2 + 2-Oxoglutarate + thio-NADPH
